MNXR132028: enoyl-[acyl-carrier-protein] reductase (NADH)

Reaction: NADH + S-((2E)-Oct-2-enoyl)-N-acetylcysteamine = S-Octanoyl-N-acetylcysteamine + NAD(+)
Not balanced or not checked.
EC numbers: 1.3.1.9 (enoyl-[acyl-carrier-protein] reductase (NADH))

The same reaction in each source database:
- SABIO-RK 13413: NADH + H+ + S-((2E)-Oct-2-enoyl)-N-acetylcysteamine = NAD+ + S-Octanoyl-N-acetylcysteamine
